EC 3.5.3.25: Nomega-hydroxy-L-arginine amidinohydrolase (BRENDA)
Reaction: Nomega-hydroxy-L-arginine + H2O = L-ornithine + Hydroxyurea
Class: Hydrolases > Acting on carbon-nitrogen bonds, other than peptide bonds > In linear amidines
Synonyms: DcsB
BRENDA pathways: D-cycloserine biosynthesis
MetaCyc pathways: D-cycloserine biosynthesis

Protein in Streptomyces lavendulae: dcsB (D2Z025) [Kumagai 2010, Kumagai 2012]
Natural substrates and products in Streptomyces lavendulae: Nomega-hydroxy-L-arginine + H2O -> L-ornithine + hydroxyurea (the enzyme participates in the biosynthetic pathway of D-cycloserine, an antibiotic substance produced by several Streptomyces species) [Kumagai 2010]
Substrates and products in Streptomyces lavendulae: Nomega-hydroxy-L-arginine + H2O -> L-ornithine + hydroxyurea (L-arginine is not a substrate) [Kumagai 2010]
Function in Streptomyces lavendulae: physiological function (the enzyme participates in the biosynthetic pathway of D-cycloserine, an antibiotic substance produced by several Streptomyces species) [Kumagai 2010]; malfunction (a dcsB-disrupted mutant loses D-cycloserine productivity) [Kumagai 2012]
pH optimum in Streptomyces lavendulae: 8 (assay at) [Kumagai 2010]
Temperature optimum in Streptomyces lavendulae: 37 °C (assay at) [Kumagai 2010]
Cloning in Streptomyces lavendulae: expression in Escherichia coli [Kumagai 2010, Kumagai 2012]
Names used in Streptomyces lavendulae: DcsB [Kumagai 2010, Kumagai 2012]

Protein in Streptomyces lavendulae ATCC 11924: dcsB (D2Z025) [Kumagai 2010, Kumagai 2012]
Natural substrates and products in Streptomyces lavendulae ATCC 11924: Nomega-hydroxy-L-arginine + H2O -> L-ornithine + hydroxyurea (the enzyme participates in the biosynthetic pathway of D-cycloserine, an antibiotic substance produced by several Streptomyces species) [Kumagai 2010]
Substrates and products in Streptomyces lavendulae ATCC 11924: Nomega-hydroxy-L-arginine + H2O -> L-ornithine + hydroxyurea (L-arginine is not a substrate) [Kumagai 2010]

References:
[Kumagai 2010] Kumagai, T.; Koyama, Y.; Oda, K.; Noda, M.; Matoba, Y.; Sugiyama, M. Molecular cloning and heterologous expression of a biosynthetic gene cluster for the antitubercular agent D-cycloserine produced by Streptomyces lavendulae (2010), Antimicrob. Agents Chemother., 54, 1132-1139.
[Kumagai 2012] Kumagai, T.; Takagi, K.; Koyama, Y.; Matoba, Y.; Oda, K.; Noda, M.; Sugiyama, M. Heme protein and hydroxyarginase necessary for biosynthesis of D-cycloserine (2012), Antimicrob. Agents Chemother., 56, 3682-3689.